Malondialdehyde
Eisenia fetida, Comparative Toxicogenomics Database, MeSH D008315

Effects on cell and tissue processes:
- [sodium arsenate affects lipid oxidation] which results in increased abundance of Malondialdehyde, in Body Regions (PMID 34399332)
